hexadecanoyl-[(hydroxy)phthioceranic acid synthase] (cpd42851) in ModelSEED biochemistry

Formed in:
- ATP + Palmitate + holo-[(hydroxy)phthioceranic acid synthase] <=> PPi + AMP + hexadecanoyl-[(hydroxy)phthioceranic acid synthase] (rxn54622)
- (hexadecanoyl)adenylate + holo-[(hydroxy)phthioceranic acid synthase] <=> AMP + H+ + hexadecanoyl-[(hydroxy)phthioceranic acid synthase] (rxn54624)
Consumed in:
- 16 NADPH + 24 H+ + 8 D-methylmalonyl-CoA + hexadecanoyl-[(hydroxy)phthioceranic acid synthase] <=> 8 H2O + 16 NADP + 8 CoA + 8 CO2 + C40-phthioceranyl-[(hydroxy)phthioceranic acid synthase] (rxn54572)
- 14 NADPH + 21 H+ + 7 D-methylmalonyl-CoA + hexadecanoyl-[(hydroxy)phthioceranic acid synthase] <=> 7 H2O + 14 NADP + 7 CoA + 7 CO2 + C37-phthioceranyl-[(hydroxy)phthioceranic acid synthase] (rxn54573)